Left side:
- an N-acylsphinganine [N-acylsphinganine]: CHEBI:31488; formula C19H38NO3R, charge 0; SMILES [1*]C(=O)N[C@@H](CO)[C@H](O)CCCCCCCCCCCCCCC
- O2 [dioxygen]: CHEBI:15379; formula O2, charge 0; SMILES O=O
- 2 x Fe(II)-[cytochrome b5]: GENERIC:10438; reactive part Fe(2+) (CHEBI:29033)
- 2 x H(+) [hydron]: CHEBI:15378; formula H, charge 1; SMILES [H+]
Right side:
- an N-acylsphing-14Z-enine [N-acyl-sphing-14Z-enine]: CHEBI:195278; formula C19H36NO3R, charge 0; SMILES [1*]C(=O)N[C@@H](CO)[C@H](O)CCCCCCCCCC/C=C\CCC
- 2 x Fe(III)-[cytochrome b5]: GENERIC:10439; reactive part Fe(3+) (CHEBI:29034)
- 2 x H2O [water]: CHEBI:15377; formula H2O, charge 0; SMILES O
Reaction SMILES (left to right): [1*]C(=O)N[C@@H](CO)[C@H](O)CCCCCCCCCCCCCCC.[Fe+2].[Fe+2].O=O.[H+].[H+]>>[1*]C(=O)N[C@@H](CO)[C@H](O)CCCCCCCCCC/C=C\CCC.[Fe+3].[Fe+3].[H]O[H].[H]O[H]
Status: approved, chemically balanced.

Enzymes curated in Swiss-Prot (4 proteins, 4 organisms):
- Homo sapiens (Human): FADS3, Fatty acid desaturase 3 (Q9Y5Q0; physiological direction left-to-right; experimental; PMID:37209771)
- Bos taurus (Bovine): FADS3, Fatty acid desaturase 3 (A4IFP3; physiological direction left-to-right; by similarity)
- Mus musculus (Mouse): Fads3, Fatty acid desaturase 3 (Q9JJE7; physiological direction left-to-right; by similarity)
- Rattus norvegicus (Rat): Fads3, Fatty acid desaturase 3 (Q8K1P9; physiological direction left-to-right; by similarity)

Literature: PMID:37209771

These participants make up RHEA:76563: an N-acylsphinganine + 2 Fe(II)-[cytochrome b5] + O2 + 2 H(+) = an N-acylsphing-14Z-enine + 2 Fe(III)-[cytochrome b5] + 2 H2O
